MNXR192480: reaction in the MetaNetX namespace

Reaction: 2-cyano-6-hydroxybenzothiazole + L-cysteine + Acceptor = a reduced two electron carrier + NH4(+) + firefly L-luciferin
Not balanced or not checked.

The same reaction in each source database:
- MetaCyc RXN-18839: 2-cyano-6-hydroxybenzothiazole + L-cysteine + an oxidized electron carrier => L-firefly luciferin + ammonium + a reduced two electron carrier
